WP5280 (SBML model, repository egonw/lipidmaps-wp-curation)

Publication: PMID 32203088, PMID 31362062

Glucocorticoid biosynthesis; a very complex multistep process starting from cholesterol in the inner mitochondrial membrane through StAR and StAR-related proteins. Glucocorticoid metabolites are essential in immune system regulation through the glucocorticoid receptor. Most of these compounds are produces in the adrenal gland, however can also be produced in other tissues, e.g. skin, brain, intestine [PMID:32203088].
The pathway knowledge depicted in this model stems from William Griffths.
Metabolic reactions currently without a Rhea ID have been added in bold to the pathway model.
[Complex:a4e72] Empty element is invalid [Complex:c0c57] Empty element is invalid [Complex:e9ad1] Empty element is invalid


Species
- 11beta-Hydroxy
etiocholanolone: symbol species_0; initial 0
- AKR1C3: symbol species_1; initial 0; UniProt P42330 AKR1C3
- e7879: symbol species_2; initial 0
- 20alpha-Hydroxycortisol: symbol species_3; initial 0
- AKR1C4: symbol species_4; initial 0; UniProt P17516 AKR1C4
-  11-Ketoetiocholanolone: symbol species_5; initial 0
- beta-cortolonic acid: symbol species_6; initial 0
- CYP11B2: symbol species_7; initial 0; UniProt P19099 CYP11B2
- ee21e: symbol species_8; initial 0
- AKR1C1: symbol species_9; initial 0; UniProt Q04828 AKR1C1
- Cortisone: symbol species_10; initial 0
- 17alpha-hydroxy-5beta-Pregnane-3,11,20-trione: symbol species_11; initial 0
- 5beta-dihydrocortisol: symbol species_12; initial 0
- HSD11B1: symbol species_13; initial 0; UniProt P28845 HSD11B1
- beta-cortolic acid: symbol species_14; initial 0
- CYP11B1: symbol species_15; initial 0; UniProt P15538 CYP11B1
- alpha-Cortol: symbol species_16; initial 0
- AKR1C2: symbol species_17; initial 0; UniProt P52895 AKR1C2
- HSD11B2: symbol species_18; initial 0; UniProt P80365 HSD11B2
- CBR1: symbol species_19; initial 0; UniProt P16152 CBR1
- AKR1C3: symbol species_20; initial 0; UniProt P42330 AKR1C3
- Cortisol: symbol species_21; initial 0
- 18-oxo-dihydrocortisol: symbol species_22; initial 0
- 5beta-Pregnane-17alpha,20alpha-diol-3,11-dione: symbol species_23; initial 0
- 5beta-pregnane-11beta,17alpha,
20alpha,21-tetrol-3-one: symbol species_24; initial 0
- 5beta-pregnane-17alpha,20beta,21-triol-3,11-dione: symbol species_25; initial 0
- 5alpha-Tetrahydrocortisol: symbol species_26; initial 0
- 5alpha-Dihydrocortisol: symbol species_27; initial 0
- e9499: symbol species_28; initial 0
- Cortolonic acid: symbol species_29; initial 0
- SRD5A1: symbol species_30; initial 0; UniProt P18405 SRD5A1
- Tetrahydrocortisone: symbol species_31; initial 0
- 11-deoxycortisol: symbol species_32; initial 0
- AKR1D1: symbol species_33; initial 0; UniProt P51857 AKR1D1
- 4,5beta-Dihydrocortisone: symbol species_34; initial 0
- beta-cortol: symbol species_35; initial 0
- AKR1C4: symbol species_36; initial 0; UniProt P17516 AKR1C4
- bf2d3: symbol species_37; initial 0
- AKR1C4: symbol species_38; initial 0; UniProt P17516 AKR1C4
- CYP21A2: symbol species_39; initial 0; UniProt P08686 CYP21A2. According to UniProt, the original geneName (CYP21A1) is only found in Bovin, Rat, Mouse and Pig. NCBI gene lists a Human ortholog, called: CYP21A2. This is linked to a UniProt entry, which details the reactions this protein catalyzes: " Catalyzes the hydroxylation at C-21 of progesterone and 17alpha-hydroxyprogesterone to respectively form 11-deoxycorticosterone and 11-deoxycortisol, intermediate metabolites in the biosynthetic pathway of mineralocorticoids and glucocorticoids (PubMed:25855791, PubMed:10602386, PubMed:16984992, PubMed:22014889, PubMed:27721825)." Source: [https://www.uniprot.
- 18-oxo-tetrahydrocortisol: symbol species_40; initial 0
- 21-Deoxycortisone: symbol species_41; initial 0
- AKR1C3: symbol species_42; initial 0; UniProt P42330 AKR1C3
- AKR1C1: symbol species_43; initial 0; UniProt Q04828 AKR1C1
- beta-cortolone: symbol species_44; initial 0
- e6c92: symbol species_45; initial 0
- 20beta-hydroxycortisol: symbol species_46; initial 0
- alpha-cortolone: symbol species_47; initial 0
- AKR1C4: symbol species_48; initial 0; UniProt P17516 AKR1C4
- 20beta-Dihydrocortisone: symbol species_49; initial 0
- 21-deoxycortisol: symbol species_50; initial 0
- 18-hydroxycortisol: symbol species_51; initial 0
- 20alpha-Dihydrocortisone: symbol species_52; initial 0
- Pregnanetriolone: symbol species_53; initial 0
- 17alpha-Hydroxyprogesterone: symbol species_54; initial 0
- AKR1C3: symbol species_55; initial 0; UniProt P42330 AKR1C3
- 5beta-pregnane-11beta,17alpha,20beta,21-tetrol-3-one: symbol species_56; initial 0
- Cortolic acid: symbol species_57; initial 0
- 4-Pregnene-17alpha,20alpha-diol-3,11-dione: symbol species_58; initial 0
- Steroid hormone 
precursor biosynthesis: symbol species_59; initial 0
- AKR1C1: symbol species_60; initial 0; UniProt Q04828 AKR1C1
- CYP3A4: symbol species_61; initial 0; UniProt P08684 CYP3A4
- AKR1C1: symbol species_62; initial 0; UniProt Q04828 AKR1C1
- 5beta-Pregnane-3alpha,17alpha-diol-11,20-dione: symbol species_63; initial 0
- Tetrahydrocortisol: symbol species_64; initial 0
- SRD5A2: symbol species_65; initial 0; UniProt P31213 SRD5A2
- 5beta-pregnane-17alpha,20alpha,21-triol-3,11-dione: symbol species_66; initial 0
- AKR1C2: symbol species_67; initial 0; UniProt P52895 AKR1C2
- AKR1C2: symbol species_68; initial 0; UniProt P52895 AKR1C2
- 6beta-hydroxycortisol: symbol species_69; initial 0
- AKR1C2: symbol species_70; initial 0; UniProt P52895 AKR1C2
- 18-oxo-cortisol: symbol species_71; initial 0

Reactions
1. idff2d130f (biochemical reaction): 5beta-pregnane-11beta,17alpha,
20alpha,21-tetrol-3-one => alpha-Cortol
   catalyst: e9499
2. ida8e87d2d (biochemical reaction): 17alpha-Hydroxyprogesterone => 11-deoxycortisol
   catalyst: CYP21A2
   rhea 50309
   EC: 1.14.14.16
3. id28edfa3f (biochemical reaction): Cortisone => 4,5beta-Dihydrocortisone
   catalyst: AKR1D1
   rhea 14039
   EC:1.3.1.3
4. iddcb5f404 (biochemical reaction): Cortisol => 20alpha-Hydroxycortisol
5. id2d473253 (biochemical reaction): 11-deoxycortisol => Cortisol
   catalyst: CYP11B1
   rhea 46101
6. id384ff946 (biochemical reaction): Cortisone => 20beta-Dihydrocortisone
7. idd27c87d (biochemical reaction): 5beta-Pregnane-3alpha,17alpha-diol-11,20-dione => Pregnanetriolone
8. id64396413 (biochemical reaction): Cortisol => 6beta-hydroxycortisol
   catalyst: CYP3A4
   rhea 55829
   EC:1.14.14.1
9. id5b8479d3 (biochemical reaction): Cortisone => 20alpha-Dihydrocortisone
10. id7d9fa6c2 (biochemical reaction): 5beta-dihydrocortisol => Tetrahydrocortisol
   catalyst: bf2d3
11. id2d8534be (biochemical reaction): 18-hydroxycortisol => 18-oxo-cortisol
   catalyst: CYP11B2
12. id9f163395 (biochemical reaction): 5beta-pregnane-17alpha,20alpha,21-triol-3,11-dione => alpha-cortolone
   catalyst: e6c92
13. id69dc711d (biochemical reaction): Cortisol => 5alpha-Dihydrocortisol
   catalyst: ee21e
   EC:1.3.1.22
14. id55252b0 (biochemical reaction): 5alpha-Dihydrocortisol => 5alpha-Tetrahydrocortisol
   catalyst: bf2d3
15. id8492fc03 (biochemical reaction): 21-Deoxycortisone => 17alpha-hydroxy-5beta-Pregnane-3,11,20-trione
   catalyst: AKR1D1
16. id58bef4f3 (biochemical reaction): 18-oxo-cortisol => 18-oxo-dihydrocortisol
   catalyst: AKR1D1
   EC:1.3.1.3
17. id8664f5a (biochemical reaction): Cortisone => Cortisol
   catalyst: HSD11B1
   rhea 68617
18. id28e6153a (biochemical reaction): Cortisol => Cortisone
   catalyst: HSD11B2
   rhea 68618
   EC: 1.1.1.146
19. id9a23ab2c (biochemical reaction): 17alpha-hydroxy-5beta-Pregnane-3,11,20-trione => 5beta-Pregnane-3alpha,17alpha-diol-11,20-dione
20. id8e58478e (biochemical reaction): Steroid hormone 
precursor biosynthesis => 17alpha-Hydroxyprogesterone
21. idde05d123 (biochemical reaction): Cortisol => 20beta-hydroxycortisol
   catalyst: CBR1
   rhea 70216
   EC:1.1.1.184
22. id69b4b567 (biochemical reaction): Cortisol => 18-hydroxycortisol
   catalyst: CYP11B2
23. idf983c925 (biochemical reaction): 21-Deoxycortisone => 4-Pregnene-17alpha,20alpha-diol-3,11-dione
24. id343bd957 (biochemical reaction): 17alpha-Hydroxyprogesterone => 21-deoxycortisol
   catalyst: CYP11B1
25. idd1c9d254 (catalysis): Tetrahydrocortisol => Cortolic acid
26. id5c9d786b (catalysis): Tetrahydrocortisone => beta-cortolonic acid
27. id85e0e48d (biochemical reaction): 20alpha-Hydroxycortisol => 5beta-pregnane-11beta,17alpha,
20alpha,21-tetrol-3-one
   catalyst: AKR1D1
   EC:1.3.1.3
28. id96b39897 (biochemical reaction): 20beta-Dihydrocortisone => 5beta-pregnane-17alpha,20beta,21-triol-3,11-dione
   catalyst: AKR1D1
   EC:1.3.1.3
29. id53aec76d (biochemical reaction): 4,5beta-Dihydrocortisone => Tetrahydrocortisone
   catalyst: e7879
   PMID 31362062
30. idb4fef1b0 (biochemical reaction): Tetrahydrocortisol => beta-cortol
31. id144d10e8 (catalysis): Tetrahydrocortisol => 11beta-Hydroxy
etiocholanolone
32. id79f0e5cc (biochemical reaction): 5beta-pregnane-17alpha,20beta,21-triol-3,11-dione => beta-cortolone
   catalyst: e6c92
33. idc95c2729 (catalysis): Tetrahydrocortisone => Cortolonic acid
34. id580e77da (biochemical reaction): Tetrahydrocortisol => alpha-Cortol
35. id652450ae (biochemical reaction): 21-Deoxycortisone => 21-deoxycortisol
   catalyst: HSD11B1
   EC:1.1.1.146
36. iddef11673 (catalysis): Tetrahydrocortisol => beta-cortolic acid
37. idc0cef114 (biochemical reaction): 18-oxo-dihydrocortisol => 18-oxo-tetrahydrocortisol
38. idcbd73a42 (biochemical reaction): 21-deoxycortisol => 21-Deoxycortisone
   catalyst: HSD11B2
39. id8ac7db76 (biochemical reaction): 20alpha-Dihydrocortisone => 5beta-pregnane-17alpha,20alpha,21-triol-3,11-dione
   catalyst: AKR1D1
   EC:1.3.1.3
40. ide1484e6c (biochemical reaction): 4-Pregnene-17alpha,20alpha-diol-3,11-dione => 5beta-Pregnane-17alpha,20alpha-diol-3,11-dione
   catalyst: AKR1D1
41. ide19c4604 (biochemical reaction): 5beta-pregnane-11beta,17alpha,20beta,21-tetrol-3-one => beta-cortol
   catalyst: e9499
42. idaf42d34 (biochemical reaction): Cortisol => 5beta-dihydrocortisol
   catalyst: AKR1D1
   rhea 46645
   EC:1.3.1.3
43. idc99739f (biochemical reaction): 5beta-Pregnane-17alpha,20alpha-diol-3,11-dione => Pregnanetriolone
44. id84b10ab7 (biochemical reaction): 20beta-hydroxycortisol => 5beta-pregnane-11beta,17alpha,20beta,21-tetrol-3-one
   catalyst: AKR1D1
   EC:1.3.1.3
45. id1ae44fe (catalysis): Tetrahydrocortisone =>  11-Ketoetiocholanolone